VPS26A (vacuolar protein sorting 26 homolog A (S. pombe))
Signalling relations curated in SPIKE. Organism: Homo sapiens.

- Interacts with: SMYD2 (Y2H) [PMID 17145710, 17353931]; ILK (Y2H) [PMID 17145710]